Text mining of the figure suggests these Homo sapiens genes: RNASEL, IFIH1, IFNB1

Caption: Canonical type I IFN induction and signaling pathway. (Gray) MHV RNA is recognized by MDA5, leading to expression of IFN-β. IFN-β mediates the transcription of antiviral ISGs. (Black) OAS-RNase L pathway. dsRNA activates OAS, which synthesizes 2-5A. The oligonucleotide activates RNase L to degrade viral and cellular RNA. MHV ns2 can degrade 2-5A.
Paper: Cell-Type-Specific Activation of the Oligoadenylate Synthetase–RNase L Pathway by a Murine Coronavirus. Ling Zhao, et al. J Virol. 2013 Aug;87(15):8408-8418. PMC3719824, F1
Pathway figure: Canonical type I IFN induction and signaling pathway
